L-Dopachrome
KEGG compound C01693
Also called: 2-L-Carboxy-2,3-dihydroindole-5,6-quinone

## Properties
Formula: C9H7NO4
Exact mass: 193.0375
Mol weight: 193.16

## Reactions
L-Dopachrome + 3,4-Dihydroxy-L-phenylalanine <=> 2-Carboxy-2,3-dihydro-5,6-dihydroxyindole + Dopaquinone (R03672)
L-Dopachrome <=> 5,6-Dihydroxyindole-2-carboxylate (R03673, EC 5.3.3.12)
L-Dopachrome <=> 5,6-Dihydroxyindole + CO2 (R03674)

## Pathways
Tyrosine metabolism (map00350)
Metabolic pathways (map01100)

## Cross-references
PubChem: 4834
ChEBI: 15772
J-GLOBAL: J260.087K
